Pathway: pyruvate fermentation to lactate
Organism: Synechococcus sp. (strain JA-3-3Ab) (Cyanobacteria bacterium Yellowstone A-Prime)

Class: Fermentation

Sub-pathway: (S)-lactate from pyruvate
Step 1 of 1: L-lactate dehydrogenase, gene ldh (CYA_2670), UniProt Q2JRH2, EC 1.1.1.27
  (S)-lactate + NAD(+) = pyruvate + NADH + H(+) [RHEA:23444]
  Regulation: Allosterically activated by fructose 1,6-bisphosphate (FBP).
  Location: Cytoplasm
  Function: Catalyzes the conversion of lactate to pyruvate.
  Evidence for the pathway: by sequence model
